Participants:
- (1S,3bR,4R,5aR,9aR,9bR,11aS)-1-[(4R)-5-[(2S)-3,3-dimethyloxiran-2-yl]-1,4-dihydroxybutan-2-yl]-3b,6,6,9a,11a-pentamethyl-7-oxo-1H,2H,3bH,4H,5H,5aH,6H,7H,9aH,9bH,10H,11H,11aH-cyclopenta[a]phenanthren-4-yl acetate: CHEBI:231471; formula C32H48O6, charge 0; SMILES CC(=O)O[C@@H]1C[C@H]2C(C)(C)C(=O)C=C[C@]2(C)[C@H]2CC[C@]3(C)C(=CC[C@H]3C(CO)C[C@@H](O)[C@@H]3OC3(C)C)[C@@]21C
- reduced [NADPH--hemoprotein reductase]: GENERIC:11964; reactive part FMNH2 (CHEBI:57618)
- O2 [dioxygen]: CHEBI:15379; formula O2, charge 0; SMILES O=O
- (1S,3bR,4R,5aR,9aR,9bR,11aS)-1-(1-hydroxy-4-oxobutan-2-yl)-3b,6,6,9a,11a-pentamethyl-7-oxo-1H,2H,3bH,4H,5H,5aH,6H,7H,9aH,9bH,10H,11H,11aH-cyclopenta[a]phenanthren-4-yl acetate: CHEBI:231473; formula C28H40O5, charge 0; SMILES CC(=O)O[C@@H]1C[C@H]2C(C)(C)C(=O)C=C[C@]2(C)[C@H]2CC[C@]3(C)C(=CC[C@H]3C(CO)CC=O)[C@@]21C
- 2-methylpropanoate [isobutyrate]: CHEBI:48944; formula C4H7O2, charge -1; SMILES CC(C)C(=O)[O-]
- oxidized [NADPH--hemoprotein reductase]: GENERIC:11965; reactive part FMN (CHEBI:58210)
- H2O [water]: CHEBI:15377; formula H2O, charge 0; SMILES O
- 2 x H(+) [hydron]: CHEBI:15378; formula H, charge 1; SMILES [H+]
Reaction SMILES (left to right): [H][C@]12CC[C@]3(C)C(=CC[C@@]3([H])C(CO)C[C@@H](O)[C@@H]3OC3(C)C)[C@]1(C)[C@H](OC(C)=O)C[C@@]1([H])C(C)(C)C(=O)C=C[C@]21C.CC1=C(C)C=C2C(=C1)NC1=C(NC(=O)NC1=O)N2C[C@H](O)[C@H](O)[C@H](O)COP(=O)([O-])[O-].O=O>>[H][C@]12CC[C@]3(C)C(=CC[C@@]3([H])C(CO)CC=O)[C@]1(C)[C@H](OC(C)=O)C[C@@]1([H])C(C)(C)C(=O)C=C[C@]21C.CC(C)C(=O)[O-].CC1=C(C)C=C2C(=C1)/N=C1/C(=O)[N-]C(=O)N=C1N2C[C@H](O)[C@H](O)[C@H](O)COP(=O)([O-])[O-].[H]O[H].[H+].[H+]
Status: approved, chemically balanced.

Enzymes curated in Swiss-Prot (1 proteins, 1 organisms):
- Melia azedarach (Chinaberry tree): CYP716AD4, Cytochrome P450 family 716 subfamily AD polypeptide 4 (P0DXH8; physiological direction left-to-right; experimental; PMID:36701471)

Literature: PMID:36701471

These participants make up RHEA:80351: (1S,3bR,4R,5aR,9aR,9bR,11aS)-1-[(4R)-5-[(2S)-3,3-dimethyloxiran-2-yl]-1,4-dihydroxybutan-2-yl]-3b,6,6,9a,11a-pentamethyl-7-oxo-1H,2H,3bH,4H,5H,5aH,6H,7H,9aH,9bH,10H,11H,11aH-cyclopenta[a]phenanthren-4-yl acetate + reduced [NADPH--hemoprotein reductase] + O2 = (1S,3bR,4R,5aR,9aR,9bR,11aS)-1-(1-hydroxy-4-oxobutan-2-yl)-3b,6,6,9a,11a-pentamethyl-7-oxo-1H,2H,3bH,4H,5H,5aH,6H,7H,9aH,9bH,10H,11H,11aH-cyclopenta[a]phenanthren-4-yl acetate + 2-methylpropanoate + oxidized [NADPH--hemoprotein reductase] + H2O + 2 H(+)
